Curated chemical-gene interactions, Comparative Toxicogenomics Database
Organism: Cavia porcellus

Effects on cell and tissue processes:
- the compound affects auditory behavior, in Brain Stem (PMID 22101097)

Compound: Dioctyl Sulfosuccinic Acid (MeSH D004143)
